Hnf1a (MGI:MGI:98504)
Organism: Mus musculus
Type: Gene Ontology causal activity model

Annotated activities:
- Hnf1a has DNA binding [direct assay: PMID 16223943]
- Hnf1a has DNA-binding transcription factor activity [direct assay: PMID 1673925]
- Hnf1a has RNA polymerase II cis-regulatory region sequence-specific DNA binding [direct assay: PMID 11287626]
- Hnf1a has chromatin binding; input Pck1 [direct assay: PMID 22780989]
- Hnf1a has identical protein binding; input Hnf1a [physical interaction: PMID 2044952]
- Hnf1a acts causally upstream of or within bile acid biosynthetic process [mutant phenotype: PMID 11279518]
- Hnf1a acts causally upstream of or within fatty acid transport [mutant phenotype: PMID 10852923]
- Hnf1a acts causally upstream of or within intracellular protein localization [mutant phenotype: PMID 16880268]
- Hnf1a acts causally upstream of or within fatty acid biosynthetic process [mutant phenotype: PMID 10852923]
- Hnf1a acts causally upstream of or within bile acid and bile salt transport [mutant phenotype: PMID 11279518]
- Hnf1a acts causally upstream of or within regulation of Wnt signaling pathway [genetic interaction: PMID 10090727]
- Hnf1a acts causally upstream of or within positive regulation of DNA-templated transcription (input Fabp1) [direct assay: PMID 10852923]
- Hnf1a acts causally upstream of or within positive regulation of DNA-templated transcription (input Slc10a2) [direct assay: PMID 11279518]
- Hnf1a acts causally upstream of or within cholesterol metabolic process [mutant phenotype: PMID 11279518]
- Hnf1a acts causally upstream of or within bone resorption [genetic interaction: PMID 15866165]
- Hnf1a acts causally upstream of or within positive regulation of DNA-templated transcription (input Slc37a4) [direct assay: PMID 11121425]
- Hnf1a acts causally upstream of or within positive regulation of DNA-templated transcription (input Slc5a2) [direct assay: PMID 11269503]
- Hnf1a acts causally upstream of or within blastocyst development [mutant phenotype: PMID 16880268]
- Hnf1a acts causally upstream of or within positive regulation of transcription by RNA polymerase II (input Prodh) [direct assay: PMID 15581617]
- Hnf1a acts causally upstream of or within chromatin remodeling [mutant phenotype: PMID 11733582]
- Hnf1a acts causally upstream of or within positive regulation of transcription by RNA polymerase II [mutant phenotype: PMID 17272516]
- Hnf1a acts causally upstream of or within insulin secretion [mutant phenotype: PMID 9566924]
- Hnf1a acts causally upstream of or within response to oxidative stress [mutant phenotype: PMID 10617683]
- Hnf1a acts causally upstream of or within regulation of DNA-templated transcription [mutant phenotype: PMID 16880268]
- Hnf1a acts causally upstream of or within positive regulation of DNA-templated transcription [mutant phenotype: PMID 8598044]
- Hnf1a acts causally upstream of or within embryonic limb morphogenesis [genetic interaction: PMID 10090727]
- Hnf1a acts causally upstream of or within reproductive structure development [mutant phenotype: PMID 9566924]
- Hnf1a acts causally upstream of or within placenta development [genetic interaction: PMID 10090727]
- Hnf1a acts causally upstream of or within liver development [mutant phenotype: PMID 9566924]
- Hnf1a acts causally upstream of or within regulation of transcription by RNA polymerase II (input G6pc1) [direct assay: PMID 9689059]
- Hnf1a acts causally upstream of or within glucose homeostasis [mutant phenotype: PMID 11269503]
- Hnf1a acts causally upstream of or within response to glucose [mutant phenotype: PMID 9733737]
- Hnf1a acts causally upstream of or within heme biosynthetic process [mutant phenotype: PMID 10617683]
- Hnf1a acts causally upstream of or within positive regulation of DNA-templated transcription (input Nr1h4) [direct assay: PMID 11279518]
- Hnf1a acts causally upstream of or within positive regulation of DNA-templated transcription (input Fech) [mutant phenotype: PMID 10617683]
- Hnf1a acts causally upstream of or within reverse cholesterol transport [mutant phenotype: PMID 15793583]
- Hnf1a acts causally upstream of or within regulation of transcription by RNA polymerase II [genetic interaction: PMID 22589549]
- Hnf1a acts causally upstream of or within regulation of hormone secretion [mutant phenotype: PMID 9566924]
- Hnf1a acts causally upstream of or within paraxial mesoderm formation [genetic interaction: PMID 10090727]
- Hnf1a has protein binding; input Pcbd2 [physical interaction: PMID 15182178]
- Hnf1a has protein binding; input Smarca5 [physical interaction: PMID 16880268]
- Hnf1a has protein binding; input Hnf1b [physical interaction: PMID 1673925]
- Hnf1a has protein binding; input Pcbd1 [physical interaction: PMID 15182178]
Other statements:
- Hnf1a (located in cytoplasm) [direct assay: PMID 16880268]
- Hnf1a (located in nucleus) [direct assay: PMID 15182178]
- Hnf1a (located in photoreceptor outer segment) [genetic interaction: PMID 10090727]
- Hnf1a (located in pronucleus) [direct assay: PMID 16880268]
- Hnf1a (part of transcription regulator complex) [physical interaction: PMID 14570708]